Pathway figure: Organization of the seco-sativene biosynthetic gene cluster in B
Paper: New sesquiterpenoids with anti-inflammatory effects from phytopathogenic fungus Bipolaris sorokiniana 11134. Qiang Yin, et al. Nat Prod Bioprospect. 2025 Dec;15(1). PMC12064533, F6
Candidate Homo sapiens genes, from OCR of the figure and alias matching: STS

Caption: Organization of the seco-sativene biosynthetic gene cluster in B. sorokiniana ND90Pr and BS11134 (A), and proposed biosynthetic pathway for isolated sesquiterpenoids 1–10 (B)
